Organism: Homo sapiens
Source: DIANA-TarBase

Experimentally supported targets (71):
ADGRV1, AHCTF1, AK6, ANKRD17, ANKRD44, ANXA5, ARCN1, ARHGAP18, ARHGAP29, ARHGEF2, ATP2A2, ATP9A, ATRNL1, BAZ1B, BCAP29, BLMH, BRWD1, BTG3, CALM2, CDC50A, CDH13, CHORDC1, CNIH1, COL1A1, CRADD,
DCP2, DDX3X, DDX5, DNAJA1, EEF2, ERRFI1, FCHO2, FOXK2, G3BP1, GAK, GSPT1, IARS1, KPNB1, LDHB, LUM, MSI2, MYO3A, NF1, OSER1, OTUD4, PLPP5, PRNP, PTTG1IP, PURB, QKI,
SASH1, SF3B3, SFPQ, SLC20A1, SLC39A6, SMC4, STEAP2, SUZ12, TCF12, TMF1, TNFRSF21, TPM4, TTC14, UBA6, UQCRB, WDFY1, ZNF107, ZNF227, ZNF678, ZNF761, ZNF91

microRNA: hsa-miR-584-5p
